Organism: Homo sapiens
Source: miRTarBase
Content: experimentally tested microRNA to target interactions; genes are those of the organism named

Weak evidence from HITS-CLIP, PMID 19536157 (7):
CPT1A, NT5C, POLL, PXDC1, SCRT1, SDK2, TMPRSS6

Weak evidence from HITS-CLIP, PMID 23313552 (1):
- ZNF529 (zinc finger protein 529)

Weak evidence from HITS-CLIP, PMID 23824327 (11):
- ARHGAP18 (Rho GTPase activating protein 18)
- DARS2 (aspartyl-tRNA synthetase 2, mitochondrial)
- DNAL1 (dynein axonemal light chain 1)
- KLHL12 (kelch like family member 12)
- RABGEF1 (RAB guanine nucleotide exchange factor 1)
- SIN3A (SIN3 transcription regulator family member A)
- SYNGAP1 (synaptic Ras GTPase activating protein 1)
- TMEM50A (transmembrane protein 50A)
- UBE2D4 (ubiquitin conjugating enzyme E2 D4)
- ZNF581 (zinc finger protein 581)
- ZNF878 (zinc finger protein 878)

Weak evidence from HITS-CLIP, PMID 24906430 (1):
- SATB1 (SATB homeobox 1)

Weak evidence from HITS-CLIP, PMID 27418678 (2):
AMPD3, ANO8

Weak evidence from HITS-CLIP, PMID 28735896 (1):
AMFR

Weak evidence from PAR-CLIP, HITS-CLIP, PMID 21572407 (1):
NLRP9

Weak evidence from PAR-CLIP, PMID 20371350 (5):
- DNAJC24 (DnaJ heat shock protein family (Hsp40) member C24)
- ID4 (inhibitor of DNA binding 4)
- POLDIP2 (DNA polymerase delta interacting protein 2)
- RNF4 (ring finger protein 4)
- SMAD5 (SMAD family member 5)

Weak evidence from PAR-CLIP, PMID 21572407 (3):
- ARSJ (arylsulfatase family member J)
- RIMOC1 (RAB7A interacting MON1-CCZ1 complex subunit 1)
- VMA21 (vacuolar ATPase assembly factor VMA21)

Weak evidence from PAR-CLIP, PMID 22012620 (2):
- FADS6 (fatty acid desaturase 6)
- MCFD2 (multiple coagulation factor deficiency 2, ER cargo receptor complex subunit)

Weak evidence from PAR-CLIP, PMID 23446348 (5):
- FXYD5 (FXYD domain containing ion transport regulator 5)
- ORAI2 (ORAI calcium release-activated calcium modulator 2)
- RTL8A (retrotransposon Gag like 8A)
- WSB1 (WD repeat and SOCS box containing 1)
- ZNF703 (zinc finger protein 703)

Weak evidence from PAR-CLIP, PMID 23592263 (11):
- SHMT2 (serine hydroxymethyltransferase 2)
- SLC9A1 (solute carrier family 9 member A1)
- POTEM (POTE ankyrin domain family member M)
- SESN2 (sestrin 2)
- FLVCR1 (FLVCR choline and heme transporter 1)
- POTEG (POTE ankyrin domain family member G)
- PLIN3 (perilipin 3)
- KCNK3 (potassium two pore domain channel subfamily K member 3)
- NEK7 (NIMA related kinase 7)
- WDR81 (WD repeat domain 81)
- STRN4 (striatin 4)

Weak evidence from PAR-CLIP, PMID 26701625 (12):
- ADM2 (adrenomedullin 2)
- ARHGDIA (Rho GDP dissociation inhibitor alpha)
- CAPNS1 (calpain small subunit 1)
- CDKN1A (cyclin dependent kinase inhibitor 1A)
- FSCN1 (fascin actin-bundling protein 1)
- HNRNPU (heterogeneous nuclear ribonucleoprotein U)
- INAFM1 (InaF motif containing 1)
- MLF2 (myeloid leukemia factor 2)
- NUMBL (NUMB like endocytic adaptor protein)
- PTPRJ (protein tyrosine phosphatase receptor type J)
- SIAH2 (siah E3 ubiquitin protein ligase 2)
- TRMT5 (tRNA methyltransferase 5)

Weak evidence from PAR-CLIP, PMID 27292025 (4):
RAB5C, REEP4, SKI, SLC12A7

microRNA: hsa-miR-4265
